# O-phospho-L-homoserine phosphate-lyase (adding water;L-threonine-forming)
KEGG reaction R01466

Equation
O-Phospho-L-homoserine + H2O <=> L-Threonine + Orthophosphate

Compounds
H2O (C00001, H2O)
Orthophosphate (C00009, H3PO4)
L-Threonine (C00188, C4H9NO3)
O-Phospho-L-homoserine (C01102, C4H10NO6P)

Substrate-product pairs
L-Threonine / O-Phospho-L-homoserine (RC00526)

Pathways
Glycine, serine and threonine metabolism (map00260)
Metabolic pathways (map01100)
Biosynthesis of secondary metabolites (map01110)
Microbial metabolism in diverse environments (map01120)
Biosynthesis of amino acids (map01230)

Modules
Threonine biosynthesis, aspartate => homoserine => threonine (M00018)

Enzymes
4.2.99.3 Transferred to (EC 4.2.3.1)

Orthologs
threonine synthase (thrC, K01733): budding yeast THR4; Arabidopsis AT1G72810, MTO2; E. coli thrC

Comment
possibly two-step reaction (phospho-lyase, hydro-lyase)

Cross-references
RHEA: 10843
